RHEA:61800: L-alanine--[L-alanyl-carrier protein] ligase

Enzyme classification: EC 6.2.1.67, L-alanine--[L-alanyl-carrier protein] ligase
Equation: holo-[peptidyl-carrier protein] + L-alanine + ATP = L-alanyl-[peptidyl-carrier protein] + AMP + diphosphate
Participants:
- holo-[peptidyl-carrier protein]: GENERIC:11480; reactive part O-(pantetheine-4'-phosphoryl)-L-serine residue (CHEBI:64479)
- L-alanine [L-alanine zwitterion]: CHEBI:57972; formula C3H7NO2, charge 0; SMILES C[C@H]([NH3+])C(=O)[O-]
- ATP [ATP(4−)]: CHEBI:30616; formula C10H12N5O13P3, charge -4; SMILES Nc1ncnc2c1ncn2[C@@H]1O[C@H](COP(=O)([O-])OP(=O)([O-])OP(=O)([O-])[O-])[C@@H](O)[C@H]1O
- L-alanyl-[peptidyl-carrier protein]: GENERIC:15938; reactive part O-[S-(L-alanyl)pantetheine-4'-phosphoryl]-L-serine residue (CHEBI:144958)
- AMP [adenosine 5'-monophosphate(2−)]: CHEBI:456215; formula C10H12N5O7P, charge -2; SMILES Nc1ncnc2c1ncn2[C@@H]1O[C@H](COP(=O)([O-])[O-])[C@@H](O)[C@H]1O
- diphosphate [diphosphate(3−)]: CHEBI:33019; formula HO7P2, charge -3; SMILES O=P([O-])([O-])OP(=O)([O-])O
Reaction SMILES (left to right): *N[C@@H](COP(=O)([O-])OCC(C)(C)[C@@H](O)C(=O)NCCC(=O)NCCS)C(*)=O.C[C@H]([NH3+])C(=O)[O-].NC1=NC=NC2=C1N=CN2[C@@H]1O[C@H](COP(=O)([O-])OP(=O)([O-])OP(=O)([O-])[O-])[C@@H](O)[C@H]1O>>*N[C@@H](COP(=O)([O-])OCC(C)(C)[C@@H](O)C(=O)NCCC(=O)NCCSC(=O)[C@H](C)[NH3+])C(*)=O.NC1=NC=NC2=C1N=CN2[C@@H]1O[C@H](COP(=O)([O-])[O-])[C@@H](O)[C@H]1O.O=P([O-])([O-])OP(=O)([O-])O
Status: approved, chemically balanced.
Cross-references: MetaCyc RXN-16724; MetaCyc RXN-19479; MetaCyc RXN-19480; MetaCyc RXN-19481; MetaCyc RXN-21145; KEGG R12727
Comment: Multi-step reaction: RHEA:61804 and RHEA:61808

Enzymes curated in Swiss-Prot (3 proteins, 2 organisms):
- Pseudomonas aeruginosa (strain ATCC 15692 / DSM 22644 / CIP 104116 / JCM 14847 / LMG 12228 / 1C / PRS 101 / PAO1): ambB, AMB antimetabolite synthetase AmbB (Q9I1H0; physiological direction left-to-right; experimental; PMID:25814981)
- Streptomyces viridochromogenes (strain DSM 40736 / JCM 4977 / BCRC 1201 / Tue 494): phsC, Phosphinothricin tripeptide synthetase PhsC (D9XF47; physiological direction left-to-right; experimental; PMID:16251301); phsB, Phosphinothricin tripeptide synthetase PhsB (D9XF49; physiological direction left-to-right; experimental; PMID:16251301)

Literature: PMID:16251301, PMID:25814981
